[mycofactocin precursor peptide]-C-terminal glycyl-N-{5-[(4-hydroxyphenyl)methyl]-4,4-dimethyl-2-oxopyrrolidin-3-yl}acetamide (cpd43084) in ModelSEED biochemistry

Formed in:
- S-Adenosyl-L-methionine + Donor-H2 + [mycofactocin precursor peptide]-C-terminal glycyl-N-{[2-(4-hydroxyphenyl)ethenyl]-3-methylbutanamide} <=> L-Methionine + H+ + 5'-Deoxyadenosine + Sulfur-Acceptors + [mycofactocin precursor peptide]-C-terminal glycyl-N-{5-[(4-hydroxyphenyl)methyl]-4,4-dimethyl-2-oxopyrrolidin-3-yl}acetamide (rxn55877)
Consumed in:
- H2O + [mycofactocin precursor peptide]-C-terminal glycyl-N-{5-[(4-hydroxyphenyl)methyl]-4,4-dimethyl-2-oxopyrrolidin-3-yl}acetamide <=> 3-amino-5-[(4-hydroxyphenyl)methyl]-4,4-dimethyl-2-pyrrolidin-2-one + [mycofactocin precursor peptide]-C-terminal glycine (rxn55878)